Comparison of metabolic perturbations in pediatric and adult brain after TBI
Metabolic perturbations after pediatric TBI: it’s not just about glucose. Caitlyn E Bowman, et al. Exp Neurol. ;316:74-84. PMC6739863, F3

After injury both pediatric and adult brain have impaired mitochondrial oxidative metabolism of glucose as depicted by impaired pyruvate dehydrogenase (PDH). Both exhibit increased glycolysis and lactate production as indicated by the large red arrows. In injured adult brain, an increase in pentose phosphate pathway flux has been observed but this has not been studied in pediatric TBI. Ketone supplementation has been demonstrated to have beneficial metabolic and neurological outcomes in pre-clinical models of pediatric TBI but was not beneficial in adult TBI. BCAA supplementation in adult TBI improved outcomes but has not been studied in pediatric patients or pre-clinical models. The role of mitochondrial fatty acid oxidation during and after injury is not well understood nor is the role of gluconeogenesis nor mitochondrial pyruvate transport. The cell represented here reflects general metabolic perturbations that have been observed largely from studies of whole brain. The cell -type specificity of these metabolic responses to injury remains to be determined. Overall, multiple nutrients contribute to meeting brain energetic and biosynthetic demands, and those that are known to be altered in TBI are summarized here.

Automatic matches of the figure's words to Homo sapiens gene names (unchecked): CPT2
